3-Hydroxybutanoyl-CoA (cpd03043) in ModelSEED biochemistry

formula C25H38N7O18P3S, charge -4, mass 850.0; SMILES CC(O)CC(=O)SCCNC(=O)CCNC(=O)[C@H](O)C(C)(C)COP(=O)([O-])OP(=O)([O-])OC[C@H]1O[C@@H](n2cnc3c(N)ncnc32)[C@H](O)[C@@H]1OP(=O)([O-])[O-]; InChIKey QHHKKMYHDBRONY-RMNRSTNRSA-J

Synonyms: (3R)-3-hydroxybutanoyl-CoA; (3R)-3-Hydroxybutanoyl-CoA; (R)-3-hydroxybutanoyl-CoA; 3-Hydroxybutyryl-CoA; 3-OH-butyryl-CoA; 3-hydroxybutyryl-CoA; 3-hydroxybutyryl-CoA(4-); D-3-hydroxybutyryl-CoA

KEGG C05116; MetaCyc CPD-650; ChEBI 78611

Formed in:
- H2O + Crotonyl-CoA <=> 3-Hydroxybutanoyl-CoA (rxn03874, EC 4.2.1.119, 4.2.1.17)
- H2O + trans-delta2-butaenoyl-CoA <=> 2 H+ + 3-Hydroxybutanoyl-CoA (rxn12964)
- CoA => 3-Hydroxybutanoyl-CoA (rxn26488, EC 2.3.1.-)
- (S)-3-Hydroxybutyryl-CoA <=> 3-Hydroxybutanoyl-CoA (rxn35680, EC 5.1.2.3)
Consumed in:
- NADP + 3-Hydroxybutanoyl-CoA <=> NADPH + H+ + Acetoacetyl-CoA (rxn03861, EC 1.1.1.157, 1.1.1.36)
- NAD + 3-Hydroxybutanoyl-CoA <=> NADH + H+ + 3-keto-butanoyl-CoA (rxn12972)
- NAD + 3-Hydroxybutanoyl-CoA <=> NADH + H+ + Acetoacetyl-CoA (rxn32645, EC 1.1.1.35)
- H2O + 3-Hydroxybutanoyl-CoA => CoA + H+ + (R)-3-Hydroxybutanoate (rxn47998)
- Carnitine + 3-Hydroxybutanoyl-CoA <=> CoA + O-3-hydroxybutanoyl-(R)-carnitine (rxn52001)